Organism: Homo sapiens

Regulation collected from pathway and interaction resources:
1. BRSK2 (Serine/threonine-protein kinase BRSK2) activates [this gene product] [SIGNOR; PMID 28561066]
2. NUAK2 (NUAK family SNF1-like kinase 2) activates [this gene product] [SIGNOR; PMID 28561066]
3. PRKAA1+PRKAA2+PRKAB1+PRKAB2+PRKAG1+PRKAG2+PRKAG3 complex activates [this gene product] [SIGNOR; PMID 28561066]

Intercellular roles and location: intracellular

Target: WDR45
Identifier: Q9Y484
Protein name: WD repeat domain phosphoinositide-interacting protein 4